MetaCyc pathway: fenchol biosynthesis II

3 reactions in ModelSEED biochemistry, ordered through shared intermediates.

1. rxn01467 | geranyl-diphosphate diphosphate-lyase [cyclizing, (-)-endo-fenchol-forming] | H2O + Geranyldiphosphate <=> PPi + Fenchyl alcohol | EC 4.2.3.10
2. rxn01473 | geranyl-diphosphate diphosphate-lyase [cyclizing; (4S)-limonene-forming] | Geranyldiphosphate => PPi + Limonene | EC 4.2.3.16
3. rxn04018 | geranyl-diphosphate diphosphate-lyase [cyclizing, (-)-alpha-pinene-forming] | Geranyldiphosphate => PPi + alpha-Pinene | EC 4.2.3.119

Classes: Monoterpenoid Biosynthesis; Terpenoid Biosynthesis; Secondary Metabolite Biosynthesis